Complex: PLAUR-PLAU complex
Species: Homo sapiens
Database: CORUM
Description: The natural ligand of uPAR is uPA. uPAR-bound uPA converts Plasminogen into Plasmin by proteolytic cleavage atamino acid Arg560-Val561.
Synonyms: uPAR-uPA complex
Functions: urokinase plasminogen activator receptor activity; plasminogen activation
Cell line: human monocytes (PBMC); U937 cells
Purification: far western blotting
Reference: PMID 10092105

Subunits (2):
- PLAU (plasminogen activator, urokinase): Urokinase-type plasminogen activator
- PLAUR (plasminogen activator, urokinase receptor): Urokinase plasminogen activator surface receptor
